muscone
Homo sapiens, Comparative Toxicogenomics Database, MeSH C031021

Muscone results in increased activity of protein:
- CYP3A4 (PMID 22178124)

Interactions in context:
- muscone promotes the reaction [CYP3A4 protein results in increased metabolism of Midazolam] (PMID 22178124)
